Biosynthesis of aflatrem in Aspergillus flavus

Organism: Aspergillus flavus (NCBI taxon 5059)
Biosynthetic class: terpene
Locus: AY559849.2
Annotation: completeness unknown, quality questionable, entry retired (Retired in the 2.0 release for unknown reasons).

Compounds
aflatrem: C32H39NO4, 501.2879 Da; SMILES [H][C@]12CC3=C(NC4=CC=CC(=C34)C(C)(C)C=C)[C@]1(C)[C@@]1(C)CC[C@@]34O[C@@H](C(=O)C=C3[C@]1(O)CC2)C(C)(C)O4; database ids npatlas:NPA013289, pubchem:107718

References: PMID 15528556, PMID 19801473